benzil
Homo sapiens, Comparative Toxicogenomics Database, MeSH C006697

Interactions in context:
- DHRS3 protein results in increased metabolism of benzil (PMID 25451588)
- DHRS7 protein results in increased reduction of benzil (PMID 24246760)
